L-methionine biosynthesis via de novo pathway in Geobacter sulfurreducens (strain ATCC 51573 / DSM 12127 / PCA)

Class: Amino-acid biosynthesis

Sub-pathway: O-acetyl-L-homoserine from L-homoserine
Step 1 of 1: Homoserine O-acetyltransferase, gene metXA (GSU2462), UniProt Q74AC8, EC 2.3.1.31
  L-homoserine + acetyl-CoA = O-acetyl-L-homoserine + CoA [RHEA:13701]
  Location: Cytoplasm
  Function: Transfers an acetyl group from acetyl-CoA to L-homoserine, forming acetyl-L-homoserine.
  Evidence for the pathway: by sequence model
